Inositol 1,2,4,5,6-pentakisphosphate (cpd02780) in ModelSEED biochemistry

formula C6H7O21P5, charge -10, mass 575.0; SMILES O=P([O-])([O-])O[C@@H]1[C@@H](OP(=O)([O-])[O-])[C@H](OP(=O)([O-])[O-])[C@@H](O)[C@@H](OP(=O)([O-])[O-])[C@H]1OP(=O)([O-])[O-]; InChIKey CTPQAXVNYGZUAJ-XCMZKKERSA-D

Synonyms: 1D-myo-inositol 1,2,4,5,6-pentakisphosphate; 1D-myo-Inositol 1,2,4,5,6-pentakisphosphate; 1D-myo-inositol 1,2,4,5,6-pentakis(phosphate); 1D-myo-inositol 1,2,4,5,6-pentakisphosphate decaanion; myo-inositol 1,2,4,5,6-pentakisphosphate; D-myo-inositol (1,2,4,5,6)-pentakisphosphate; D-myo-Inositol 1,2,4,5,6-pentakisphosphate; Ins(1,2,4,5,6)P5

KEGG C04563; MetaCyc CPD-534; ChEBI 57798

Formed in:
- H2O + Phytate <=> Phosphate + Inositol 1,2,4,5,6-pentakisphosphate (rxn02417, EC 3.1.3.62, 3.1.3.8)
- ATP + Inositol 1,4,5,6-tetrakisphosphate <=> ADP + H+ + Inositol 1,2,4,5,6-pentakisphosphate (rxn24252, EC 2.7.1.-)
Consumed in:
- H2O + Inositol 1,2,4,5,6-pentakisphosphate <=> Phosphate + 1D-myo-inositol (1,2,5,6) tetrakisphosphate (rxn24267)